Automatic matches of the figure's words to Homo sapiens gene names (unchecked): TLR4, NFKBIA, NFKB1, NFKB2, REL, RELA, RELB, TNF, CCL2, IL6, SLC17A5

Caption: Effect of curcumin on the TLR4/NF-κB/miR33a signaling pathway in THP-1 macrophages; IL, interleukin; MCP, monocyte chemotactic protein; miR, microRNA; ox-LDL, oxidized low-density lipoprotein; p, phosphorylated; TNF, tumor necrosis factor; TLR, toll-like receptor; NF, nuclear factor.
Paper: Curcumin affects ox-LDL-induced IL-6, TNF-α, MCP-1 secretion and cholesterol efflux in THP-1 cells by suppressing the TLR4/NF-κB/miR33a signaling pathway. Yi Zhong, et al. Exp Ther Med. 2020 Sep;20(3):1856-1870. PMC7401289, F20
Pathway figure: Curcumin affects ox-LDL-induced IL-6, TNFA, MCP-1 secretion and cholesterol efflux in THP-1 cells by suppressing the TLR4/NFKB/miR33a signaling pathway
